Enzyme: limulus clotting enzyme
EC 3.4.21.86
Class: Hydrolases > Acting on peptide bonds (peptidases) > Serine endopeptidases
Also called: clotting enzyme

Reaction
  Selective cleavage of -Arg18! and -Arg47! bonds in coagulogen to form coagulin and fragments

Comment
  From the hemocyte granules of horseshoe crabs Limulus and Tachypleus. Proclotting enzyme is activated by limulus clotting factor . In peptidase family S1 (trypsin family)

Orthologs
  limulus clotting enzyme (K20753)

History
  EC 3.4.21.86 created 1993

References
  Muta T et al. Proclotting enzyme from horseshoe crab hemocytes. cDNA cloning, disulfide locations, and subcellular localization. J Biol Chem 265:22426-33 (1990) PMID:2266134
  Tokunaga F et al. Further studies on lipopolysaccharide-sensitive serine protease zymogen (factor C): its isolation from Limulus polyphemus hemocytes and identification as an intracellular zymogen activated by alpha-chymotrypsin, not by trypsin. J Biochem (Tokyo) 109:150-7 (1991) PMID:2016264
